Possible Homo sapiens genes, matched automatically to the figure's text: GRB2, IRS1, PML, NF1, PTEN, RAP1A, PPIA, TSC2, TSC1, RHEB, CAMKK2, DEPTOR, RICTOR, ULK1, CRABP2, EP300, MDM2, CREBBP, NAMPT, PARG, PARP1, KEAP1, ADCY10, SIRT6, NDRG1, PDE4B, NFKBIA, HIF1A, FZD1, LPIN1, TP53, PDCD4, PPARG, SIRT1, RAC1, CDKN1B, FOXO3, GSK3B, PPP2R1A, RPS6KA1, SREBF1, PPARGC1A, BNIP3, MAPK1, INSR, PPP1CA, STRADA, DVL2, DDIT4, EIF4A1, PTGER1, BRAF, PIK3CA, PDPK1, EGLN1, MTOR, RHOA, PXN, RPTOR, YWHAZ, RYR2, PTGFR, EIF4E, EIF4B, PLCB1, EEF2K, EIF4EBP1, AKT1S1, MLST8, MAPKAP1, RB1CC1, RAPGEF3, PRR5, ATG13, FKBP8

Caption: Construction of pathway map and PPI interaction map. a Molecular mechanistic pathway map of signalling and metabolic pathways associated with cell vitality were manually curated and constructed on CellDesigner 4.3. The map includes all the important species (protein, complexes, metabolite, DNA, RNA) and cellular compartments (such as mitochondria, nucleus and ER). b Protein–protein interaction (PPI) network was generated using STRING database for the proteins in the pathway map. The current visualisation was generated using Cytoscape, with larger node representing high degree and vice versa. Similarly, low to high betweenness centrality of the node in the PPI network was highlighted between green–yellow–red.
Paper: Multi-dimensional computational pipeline for large-scale deep screening of compound effect assessment: an in silico case study on ageing-related compounds. Vipul Gupta, et al. NPJ Syst Biol Appl. 2019;5:42. PMC6879499, F3
Pathway figure: Construction of pathway map and PPI interaction map
